# EPM2A
Type: protein
Organism: Homo sapiens
Identifier: O95278
Protein name: Laforin

Targets:
- EPM2A up-regulates the activity of NHLRC1 by binding. PMID 18029386
- EPM2A stabilizes PPP1R3C by dephosphorylation. PMID 19171932
- EPM2A acts, with unknown effect, on GSK3B by dephosphorylation at Ser9. PMID 16959610